# MADS-box transcription enhancer factor 2C
KEGG ortholog K04454
Symbol: MEF2C

Pathways
  MAPK signaling pathway (map04010)
  cGMP-PKG signaling pathway (map04022)
  Apelin signaling pathway (map04371)
  Oxytocin signaling pathway (map04921)
  Parathyroid hormone synthesis, secretion and action (map04928)
  Transcriptional misregulation in cancer (map05202)
  Fluid shear stress and atherosclerosis (map05418)

Diseases
  Autosomal dominant intellectual developmental disorder (H00773)
  Mental retardation-stereotypic movements-epilepsy and/or cerebral malformations (H01223)

Functional classification
  KEGG Orthology (KO) > Brite Hierarchies > Protein families: genetic information processing > Transcription factors
  Transcription factors > Eukaryotic type > beta-Scaffold factors with minor groove contacts > MADS-box regulators of differentiation, MEF-2

Genes in model organisms
  Homo sapiens (human): MEF2C
  Mus musculus (house mouse): Mef2c
  Rattus norvegicus (rat): Mef2c
  Danio rerio (zebrafish): mef2ca, mef2cb

References
  Leifer D et al. MEF2C, a MADS/MEF2-family transcription factor expressed in a laminar distribution in cerebral cortex. Proc Natl Acad Sci U S A 90:1546-50 (1993) PMID:7679508
